Menaquinone biosynthesis in Chlamydia trachomatis serovar A (strain ATCC VR-571B / DSM 19440 / HAR-13)

Class: Quinol/quinone metabolism

Sub-pathway: menaquinol from 1,4-dihydroxy-2-naphthoate
Step 2 of 2: Demethylmenaquinone methyltransferase, gene menG (CTA_0468), UniProt Q3KLS2, EC 2.1.1.163
  a 2-demethylmenaquinol + S-adenosyl-L-methionine = a menaquinol + S-adenosyl-L-homocysteine + H(+) [RHEA:42640]
  Function: Methyltransferase required for the conversion of demethylmenaquinol (DMKH2) to menaquinol (MKH2).
  Evidence for the pathway: by sequence model
